Core mechanisms of ferroptosis and related antioxidant pathways
Post-translational modifications in ferroptosis: mechanisms and therapeutic potential. Xiaoting Xie, et al. Int J Biol Sci. 2026;22(4). PMC12905584, F1

The core mechanisms of ferroptosis and related antioxidant pathways. a. Iron metabolism Fe3+ binds to TF and enters the cell via endocytosis through TFR, subsequently associating with lysosomes. Fe3+ dissociates from TF and is reduced to Fe2+ by STEAP3, then transported to the cytoplasm by DMT1, where it accumulates to form the LIP. Fe2+ from the LIP can be similarly stored in FT and transported to the mitochondria to support oxidative respiration, and it can also form autophagic lysosomes mediated by NCOA4. Fe2+ catalyzes the non-enzymatic Fenton reaction of PUFA-PLs, leading to the accumulation of lethal lipid peroxides, which triggers ferroptosis. It also acts as an essential cofactor for POR and ALOX to promote the progression of ferroptosis. Fe2+ can be exported to the extracellular space via FPN. b. Lipid metabolism PUFAs are catalyzed by ACSL4 and LPCAT3 to form PUFA-PLs, which are further oxidized by ALOX to produce PUFA-OOH, ultimately leading to the formation of LPO that induce ferroptosis. c. Amino acid metabolism The system Xc- (composed of SLC7A11 and SLC3A2) transports Cys and Glu into the cell. Glutamine enters the cell via SLC1A5 and is converted to Glu. Glu provides Cys for GSH synthesis through GCL. GPX4 utilizes GSH to reduce PL-PUFA-OOH to harmless products, preventing lipid peroxidation of the cell membrane. Similarly, the cell also has related antioxidant pathways, including the GPX4/xCT pathway, FSP1/CoQH2 pathway, DHODH/CoQH2 pathway, and GCH1/BH4 pathway, which can detoxify lipid peroxides and thus protect cells from ferroptosis damage

Possible Homo sapiens genes, matched automatically to the figure's text: SLC7A11, SLC3A2, SLC1A5, GLS, STEAP3, MBOAT1, MBOAT2, LPO, DHODH, GSR, GPX4, GCH1, NCOA4, POR
